Cyclic AMP
Periplaneta americana, Comparative Toxicogenomics Database, MeSH D000242

Interactions in context:
- cinnamyl alcohol affects the reaction [OAMB protein affects the abundance of Cyclic AMP] (PMID 15986384)
- Eugenol affects the reaction [OAMB protein affects the abundance of Cyclic AMP] (PMID 15986384)
- OAMB protein affects the abundance of Cyclic AMP (PMID 15986384)

Effects on cell and tissue processes:
- Cyclic AMP affects the reaction [clothianidin results in increased nicotinic acid receptor activity], in Abdomen, Ganglia, Invertebrate, Neurons (PMID 23632304)
